Myristoyllipoteichoic acid (n=24), linked, N-acetyl-D-glucosamine (cpd15765) in ModelSEED biochemistry

formula C307H536N24O255P24, charge -24, mass 9380.0

Formed in:
- 24 UDP-N-acetylglucosamine + Myristoyllipoteichoic acid (n=24), linked, unsubstituted <=> 24 UDP + 24 H+ + Myristoyllipoteichoic acid (n=24), linked, N-acetyl-D-glucosamine (rxn10308, EC 2.7.8.-)
Consumed in:
- 0.004866 Palmitoyllipoteichoic acid (n=24), linked, unsubstituted + 0.001122 Myristoyllipoteichoic acid (n=24), linked, unsubstituted + 0.001761 Stearoyllipoteichoic acid (n=24), linked, unsubstituted + 0.003687 Isoheptadecanoyllipoteichoic acid (n=24), linked, unsubstituted + 0.008667 Anteisoheptadecanoyllipoteichoic acid (n=24), linked, unsubstituted + 0.0005365 Isotetradecanoyllipoteichoic acid (n=24), linked, unsubstituted + 0.009356 Isopentadecanoyllipoteichoic acid (n=24), linked, unsubstituted + 0.01585 Anteisopentadecanoyllipoteichoic acid (n=24), linked, unsubstituted + 0.002264 Isohexadecanoyllipoteichoic acid (n=24), linked, unsubstituted + 0.002269 Palmitoyllipoteichoic acid (n=24), linked, glucose substituted + 0.0005201 Myristoyllipoteichoic acid (n=24), linked, glucose substituted + 0.0008257 Stearoyllipoteichoic acid (n=24), linked, glucose substituted + 0.001724 Isoheptadecanoyllipoteichoic acid (n=24), linked, glucose substituted + 0.004053 Anteisoheptadecanoyllipoteichoic acid (n=24), linked, glucose substituted + 0.0002488 Isotetradecanoyllipoteichoic acid (n=24), linked, glucose substituted + 0.00435 Isopentadecanoyllipoteichoic acid (n=24), linked, glucose substituted + 0.00737 Anteisopentadecanoyllipoteichoic acid (n=24), linked, glucose substituted + 0.001056 Isohexadecanoyllipoteichoic acid (n=24), linked, glucose substituted + 0.002032 Palmitoyllipoteichoic acid (n=24), linked, N-acetyl-D-glucosamine + 0.0004655 Myristoyllipoteichoic acid (n=24), linked, N-acetyl-D-glucosamine + 0.0007401 Stearoyllipoteichoic acid (n=24), linked, N-acetyl-D-glucosamine + 0.001545 Isoheptadecanoyllipoteichoic acid (n=24), linked, N-acetyl-D-glucosamine + 0.003631 Anteisoheptadecanoyllipoteichoic acid (n=24), linked, N-acetyl-D-glucosamine + 0.0002227 Isotetradecanoyllipoteichoic acid (n=24), linked, N-acetyl-D-glucosamine + 0.003895 Isopentadecanoyllipoteichoic acid (n=24), linked, N-acetyl-D-glucosamine + 0.006599 Anteisopentadecanoyllipoteichoic acid (n=24), linked, N-acetyl-D-glucosamine + 0.0009457 Isohexadecanoyllipoteichoic acid (n=24), linked, N-acetyl-D-glucosamine + 0.006441 Palmitoyllipoteichoic acid (n=24), linked, D-alanine substituted + 0.00148 Myristoyllipoteichoic acid (n=24), linked, D-alanine substituted + 0.002339 Stearoyllipoteichoic acid (n=24), linked, D-alanine substituted + 0.004889 Isoheptadecanoyllipoteichoic acid (n=24), linked, D-alanine substituted + 0.01149 Anteisoheptadecanoyllipoteichoic acid (n=24), linked, D-alanine substituted + 0.0007078 Isotetradecanoyllipoteichoic acid (n=24), linked, D-alanine substituted + 0.01236 Isopentadecanoyllipoteichoic acid (n=24), linked, D-alanine substituted + 0.02094 Anteisopentadecanoyllipoteichoic acid (n=24), linked, D-alanine substituted + 0.002997 Isohexadecanoyllipoteichoic acid (n=24), linked, D-alanine substituted <=> Lipoteichoic acid content (rxn10200)
- 3.53e-05 Palmitoyllipoteichoic acid (n=24), linked, N-acetyl-D-glucosamine + 3.55e-05 Myristoyllipoteichoic acid (n=24), linked, N-acetyl-D-glucosamine + 3.51e-05 Stearoyllipoteichoic acid (n=24), linked, N-acetyl-D-glucosamine <=> Unbranched, N-acetyl-D-glucosamine lipoteichoic acid (rxn12477)